RHEA:60092: 3beta-hydroxysteroid-4beta-carboxylate 3-dehydrogenase (decarboxylating)

Enzyme classification: EC 1.1.1.417, 3beta-hydroxysteroid-4beta-carboxylate 3-dehydrogenase (decarboxylating)
Equation: 4beta-carboxy-4alpha-methyl-5alpha-cholesta-8,24-dien-3beta-ol + NAD(+) = 3-dehydro-4alpha-methylzymosterol + CO2 + NADH
Left side:
- 4beta-carboxy-4alpha-methyl-5alpha-cholesta-8,24-dien-3beta-ol [3β-hydroxy-4α-methyl-5α-cholesta-8,24-diene-4β-carboxylate]: CHEBI:143574; formula C29H45O3, charge -1; SMILES CC(C)=CCC[C@@H](C)[C@H]1CC[C@H]2C3=C(CC[C@]12C)[C@@]1(C)CC[C@H](O)[C@](C)(C(=O)[O-])[C@@H]1CC3
- NAD(+) [NAD(1−)]: CHEBI:57540; formula C21H26N7O14P2, charge -1; SMILES NC(=O)c1ccc[n+]([C@@H]2O[C@H](COP(=O)([O-])OP(=O)([O-])OC[C@H]3O[C@@H](n4cnc5c(N)ncnc54)[C@H](O)[C@@H]3O)[C@@H](O)[C@H]2O)c1
Right side:
- 3-dehydro-4alpha-methylzymosterol [3-dehydro-4α-methylzymosterol]: CHEBI:136486; formula C28H44O, charge 0; SMILES CC(C)=CCC[C@@H](C)[C@H]1CC[C@H]2C3=C(CC[C@]12C)[C@@]1(C)CCC(=O)[C@@H](C)[C@@H]1CC3
- CO2 [carbon dioxide]: CHEBI:16526; formula CO2, charge 0; SMILES O=C=O
- NADH [NADH(2−)]: CHEBI:57945; formula C21H27N7O14P2, charge -2; SMILES NC(=O)C1=CN([C@@H]2O[C@H](COP(=O)([O-])OP(=O)([O-])OC[C@H]3O[C@@H](n4cnc5c(N)ncnc54)[C@H](O)[C@@H]3O)[C@@H](O)[C@H]2O)C=CC1
Reaction SMILES (left to right): [H][C@@]12CCC3=C(CC[C@@]4(C)[C@@]3([H])CC[C@]4([H])[C@H](C)CCC=C(C)C)[C@@]1(C)CC[C@H](O)[C@]2(C)C(=O)[O-].NC(=O)C1=CC=C[N+]([C@@H]2O[C@H](COP(=O)([O-])OP(=O)([O-])OC[C@H]3O[C@@H](N4C=NC5=C4N=CN=C5N)[C@H](O)[C@@H]3O)[C@@H](O)[C@H]2O)=C1>>[H][C@@]12CC[C@]([H])([C@H](C)CCC=C(C)C)[C@@]1(C)CCC1=C2CC[C@@]2([H])[C@H](C)C(=O)CC[C@]12C.O=C=O.NC(=O)C1=CN([C@@H]2O[C@H](COP(=O)([O-])OP(=O)([O-])OC[C@H]3O[C@@H](N4C=NC5=C4N=CN=C5N)[C@H](O)[C@@H]3O)[C@@H](O)[C@H]2O)C=CC1
Status: approved, chemically balanced.
Gene Ontology function: GO:0102175 3-beta-hydroxysteroid dehydrogenase (NAD+)/C4-decarboxylase activity
Cross-references: MetaCyc RXN-20116
Specific form of: a 3beta-hydroxy-4alpha-methylsteroid-4beta-carboxylate + NAD(+) = a 4alpha-methyl-3-oxosteroid + CO2 + NADH (RHEA:60084)

Enzymes curated in Swiss-Prot (1 proteins, 1 organisms):
- Methylococcus capsulatus (strain ATCC 33009 / NCIMB 11132 / Bath): sdmB, Sterol demethylase protein B (Q60A54; experimental; PMID:29784781)

Literature: PMID:29784781
